# Metformin hydrochloride and rosiglitazone maleate
KEGG drug D10244
Also called: Avandamet (TN)

Properties
  Component: Rosiglitazone maleate, Metformin hydrochloride

Efficacy
  Antidiabetic

Diseases
  Type 2 diabetes mellitus

Class
  Antidiabetic agent
  DG02044  Hypoglycemic agent

Classification
  Anatomical Therapeutic Chemical (ATC) classification > A ALIMENTARY TRACT AND METABOLISM > A10 DRUGS USED IN DIABETES > A10B BLOOD GLUCOSE LOWERING DRUGS, EXCL. INSULINS > A10BD Combinations of oral blood glucose lowering drugs > A10BD03 Metformin and rosiglitazone
  Drug groups > Antidiabetic agent > DG02044  Hypoglycemic agent

Comment
  ATC code: A10BD03

Cross-references
  PubChem: 163312275
  » Japanese version   » Back
